# dTDP-3,4-dioxo-2,6-dideoxy-D-glucose <=> Maltol + dTDP
KEGG reaction R06443

[Equation]
dTDP-3,4-dioxo-2,6-dideoxy-D-glucose <=> Maltol + dTDP

[Compounds]
* dTDP (C00363, C10H16N2O11P2)
* dTDP-3,4-dioxo-2,6-dideoxy-D-glucose (C06620, C16H22N2O14P2)
* Maltol (C11918, C6H6O3)

[Substrate-product pairs]
* dTDP / dTDP-3,4-dioxo-2,6-dideoxy-D-glucose (RC00005)
* dTDP-3,4-dioxo-2,6-dideoxy-D-glucose / Maltol (RC03341)

[Pathways]
* Polyketide sugar unit biosynthesis (map00523)
* Biosynthesis of secondary metabolites (map01110)
